1-(2-N-acetamidomethylphosphonato) 5-phospho-alpha-D-ribose (cpd32761) in ModelSEED biochemistry

formula C8H14NO11P2, charge -3, mass 362.146; SMILES CC(=O)NCP(=O)([O-])O[C@H]1O[C@H](COP(=O)([O-])[O-])[C@@H](O)[C@H]1O; InChIKey GZTFJVJLUYPPOK-WCTZXXKLSA-K

Synonyms: alpha-D-ribose-1-(2-N-acetamidomethylphosphonate) 5-phosphate

MetaCyc CPD-19236

Formed in:
- H2O + 5-triphospho-alpha-D-ribosyl-1-(2-N-acetamidomethylphosphonate) => PPi + H+ + 1-(2-N-acetamidomethylphosphonato) 5-phospho-alpha-D-ribose (rxn41248, EC 3.6.1.63)
Consumed in:
- S-Adenosyl-L-methionine + Donor-H2 + 1-(2-N-acetamidomethylphosphonato) 5-phospho-alpha-D-ribose <=> L-Methionine + H+ + 5'-Deoxyadenosine + Acceptor + 5-phospho-alpha-D-ribosyl 1,2-cyclic phosphate + N-methylacetamide (rxn47555)